# delphinidin 3',5'-O-glucosyltransferase
EC 2.4.1.249
Class: Transferases > Glycosyltransferases > Hexosyltransferases
Systematic name: UDP-glucose:delphinidin 3-O-(6''-O-malonyl)-beta-D-glucoside 3'-O-glucosyltransferase
Also called: UDP-glucose:anthocyanin 3',5'-O-glucosyltransferase; UA3'5'GZ

[Reaction]
* 2 UDP-glucose + delphinidin 3-O-(6''-O-malonyl)-beta-D-glucoside = 2 UDP + delphinidin 3-O-(6''-O-malonyl)-beta-D-glucoside-3',5'-di-O-beta-D-glucoside (overall reaction)
* (1a) UDP-glucose + delphinidin 3-O-(6''-O-malonyl)-beta-D-glucoside = UDP + delphinidin 3-O-(6''-O-malonyl)-beta-D-glucoside-3'-O-beta-D-glucoside
* (1b) UDP-glucose + delphinidin 3-O-(6''-O-malonyl)-beta-D-glucoside-3'-O-beta-D-glucoside = UDP + delphinidin 3-O-(6''-O-malonyl)-beta-D-glucoside-3',5'-di-O-beta-D-glucoside

[Reactions in KEGG]
* Delphinidin 3-O-(6''-O-malonyl)-beta-D-glucoside + UDP-glucose <=> Delphinidin 3-O-(6''-O-malonyl)-beta-glucoside-3'-O-beta-glucoside + UDP (R07913)
* 2 UDP-glucose + Delphinidin 3-O-(6''-O-malonyl)-beta-D-glucoside <=> 2 UDP + Ternatin C5 (R10063)
* Delphinidin 3-O-(6''-O-malonyl)-beta-glucoside-3'-O-beta-glucoside + UDP-glucose <=> Ternatin C5 + UDP (R07914)

[Substrates]
* UDP-glucose; delphinidin 3-O-(6''-O-malonyl)-beta-D-glucoside; delphinidin 3-O-(6''-O-malonyl)-beta-D-glucoside-3'-O-beta-D-glucoside

[Products]
* UDP; delphinidin 3-O-(6''-O-malonyl)-beta-D-glucoside-3',5'-di-O-beta-D-glucoside; delphinidin 3-O-(6''-O-malonyl)-beta-D-glucoside-3'-O-beta-D-glucoside

[Pathways]
* Anthocyanin biosynthesis (map00942)

[Comment]
* Ternatins are a group of polyacetylated delphinidin glucosides that confer blue color to the petals of Clitoria ternatea (butterfly pea). This enzyme catalyses two reactions in the biosynthesis of ternatin C5: the conversion of delphinidin 3-O-(6''-O-malonyl)-beta-D-glucoside to delphinidin 3-O-(6''-O-malonyl)-beta-D-glucoside-3'-O-beta-D-glucoside, followed by the conversion of the later to ternatin C5, by transferring two glucosyl groups in a stepwise manner [1].

[History]
* EC 2.4.1.249 created 2009

[References]
* Kogawa K et al. Purification and characterization of UDP-glucose: anthocyanin 3',5'-O-glucosyltransferase from Clitoria ternatea. Planta 226:1501-9 (2007) PMID:17668234
